Fas associated factor 1 (FAS-associated factor 1, FAF1, UniProt Q9UNN5)

Organism: Homo sapiens

Function:
Ubiquitin-binding protein (PubMed:19722279). Required for the progression of DNA replication forks by targeting DNA replication licensing factor CDT1 for degradation (PubMed:26842564). Potentiates but cannot initiate FAS-induced apoptosis (By similarity).

Reactions it takes part in:
[Tumor necrosis factor ligand superfamily member 6:Tumor necrosis factor receptor superfamily member 6 (FAS):Fas associated factor 1:FAS-associated death domain protein:Death domain-associated protein 6:Caspase-10] => Dual specificity mitogen-activated protein kinase kinase 4 + Phosphate

Regulation:
Tyrosine-protein phosphatase non-receptor type 13 inhibits (-) Fas associated factor 1